EC 3.1.15.1: venom exonuclease (BRENDA) (part 2 of 2)
Reaction: Exonucleolytic cleavage in the 3'- to 5'- direction to yield nucleoside 5'-phosphates

Protein in Bothrops atrox: studied in [Philipps 1976, Eckstein 1974, Petrovaa 1975, Frischauf 1973, Laskowski 1966, Choudhary 2004]; overview of occurrence of phosphodiesterase in venom [Aird 2005]
Substrates and products in Bothrops atrox: polynucleotide + H2O -> 5'-nucleotides (tRNA) [Petrovaa 1975]; bis-p-nitrophenyl phosphate + H2O -> ? [Laskowski 1966]; p-nitrophenylthymidine-5'-phosphate + H2O -> 5'-TMP + p-nitrophenol (requirement of 3'-hydroxyl group) [Laskowski 1966]
Metals and ions in Bothrops atrox: Ca2+ (no effect) [Philipps 1976]; Mg2+ (Mg2+-dependent) [Philipps 1976]
Inhibitors (-) in Bothrops atrox: EDTA [Philipps 1976]; dimerized thymine [Laskowski 1966]; 2-([4-deoxy-4-(hydroxymethyl)-3-O-(phenylcarbonyl)-beta-D-glucopyranosyl]oxy)-5-hydroxybenzyl benzoate (IC50: 0.171 mM) [Choudhary 2004]; 2-([4-deoxy-4-(hydroxymethyl)-beta-D-glucopyranosyl]oxy)-5-hydroxybenzyl benzoate (IC50: 0.544 mM) [Choudhary 2004]
Ki in Bothrops atrox: 0.525 mM for 2-([4-deoxy-4-(hydroxymethyl)-3-O-(phenylcarbonyl)-beta-D-glucopyranosyl]oxy)-5-hydroxybenzyl benzoate [Choudhary 2004]; 1.1 mM for 2-([4-deoxy-4-(hydroxymethyl)-beta-D-glucopyranosyl]oxy)-5-hydroxybenzyl benzoate [Choudhary 2004]
IC50 in Bothrops atrox: 0.171 mM for 2-([4-deoxy-4-(hydroxymethyl)-3-O-(phenylcarbonyl)-beta-D-glucopyranosyl]oxy)-5-hydroxybenzyl benzoate (IC50: 0.171 mM) [Choudhary 2004]; 0.544 mM for 2-([4-deoxy-4-(hydroxymethyl)-beta-D-glucopyranosyl]oxy)-5-hydroxybenzyl benzoate (IC50: 0.544 mM) [Choudhary 2004]
Specific activity in Bothrops atrox: 350 µmol/min/mg [Frischauf 1973]; 0.028 µmol/min/mg (per mg of venom) [Aird 2005]
Source tissue in Bothrops atrox: venom (lyophilized powder) [Philipps 1976, Eckstein 1974, Petrovaa 1975, Frischauf 1973, Laskowski 1966]; venom [Choudhary 2004]
Subunits in Bothrops atrox: ? * 134000, SDS-PAGE [Frischauf 1973]
Molecular weight in Bothrops atrox: 134000 Da (? * 134000, SDS-PAGE) [Frischauf 1973]
pH optimum in Bothrops atrox: 9.2 [Philipps 1976]
Temperature optimum in Bothrops atrox: 45-55 °C [Philipps 1976]
Temperature range in Bothrops atrox: 65 °C (up to) [Philipps 1976]
Thermal stability in Bothrops atrox: 75 °C (denaturation above) [Philipps 1976]
Storage in Bothrops atrox: 4°C, 0.5-2 mg/ml, several weeks [Frischauf 1973]
Names used in Bothrops atrox: snake venom phosphodiesterase I [Choudhary 2004]

Protein in Crotalus atrox: Western diamondback rattlesnake [Oka 1978]; overview of occurrence of phosphodiesterase in venom [Aird 2005]; studied in [Zhao 2012]
Natural substrates and products in Crotalus atrox: the enzyme has the unique ability as an exonuclease to sequentially cleave one nucleotide from single-stranded DNA, MALDI-TOF mass spectrometric analysis of reaction products [Zhao 2012]
Substrates and products in Crotalus atrox: 4-nitrophenyl thymidine-5'-phosphate + H2O -> 4-nitrophenol + thymidine-5'-phosphate [Zhao 2012]
Activators (+) in Crotalus atrox: the enzyme reaction is induced by a ubiquitous pollutant acrolein [Zhao 2012]
Specific activity in Crotalus atrox: 0.042 µmol/min/mg (per mg of venom) [Aird 2005]
Localisation in Crotalus atrox: extracellular [Zhao 2012]
Source tissue in Crotalus atrox: venom (lyophilized powder) [Oka 1978]; venom [Zhao 2012]
Variants in Crotalus atrox: immobilization of the enzyme on the capillary monolith, method, overview. The immobilization of the enzyme facilitates the elimination or repression of the metal adducts of oligodeoxynucleotides during the enzyme reaction [Zhao 2012]
Subunits in Crotalus atrox: ? * 112000, SDS-PAGE [Oka 1978]
Molecular weight in Crotalus atrox: 112000 Da (? * 112000, SDS-PAGE) [Oka 1978]
pH optimum in Crotalus atrox: 8.9 (assay at) [Zhao 2012]
Temperature optimum in Crotalus atrox: 37 °C (assay at) [Zhao 2012]
Thermal stability in Crotalus atrox: unstable below [Oka 1978]
Stability in Crotalus atrox: bovine serum albumin stabilizes [Oka 1978]; glycerol stabilizes [Oka 1978]; instability of the enzyme in aqueous solution [Zhao 2012]
Storage in Crotalus atrox: -20°C, 0.1-0.5 mg/ml bovine serum albumin, more than 1 month [Oka 1978]
Purification in Crotalus atrox: 50% pure [Oka 1978]
Application in Crotalus atrox: molecular biology (the enzyme is useful for production of the mass ladders of oligodeoxynucleotides with a single nucleotide difference, which can be produced, allowing for MS-based sequencing, construction of a capillary monolithic bioreactor constructed for the immobilized enzyme and handling (sub)microliter DNA samples) [Zhao 2012]
Names used in Crotalus atrox: snake venom phosphodiesterase [Zhao 2012]; SVP [Zhao 2012]

Protein in Macrovipera lebetina: studied in [Petrovaa 1975]; overview of occurrence of phosphodiesterase in venom [Aird 2005]; W8E7D1 (i.e. Macrovipera lebetina) [Trummal 2014]
Substrates and products in Macrovipera lebetina: polynucleotide + H2O -> 5'-nucleotides (tRNA) [Petrovaa 1975]; 4-nitrophenyl thymidine-5'-phosphate + H2O -> 4-nitrophenol + thymidine-5'-phosphate (best substrate) [Trummal 2014]; ADP + H2O -> AMP + phosphate [Trummal 2014]; bis(p-nitrophenyl)phosphate + H2O -> ? (good substrate) [Trummal 2014]; the enzyme hydrolyses ADP but not ATP and 5'-AMP, the enzyme inhibits aggregation of platelets induced by ADP or collagen [Trummal 2014]
Specific activity in Macrovipera lebetina: 0.012 µmol/min/mg (per mg of venom) [Aird 2005]
Function in Macrovipera lebetina: enzyme secondary structure molecular modelling [Trummal 2014]
Localisation in Macrovipera lebetina: extracellular [Trummal 2014]
Source tissue in Macrovipera lebetina: venom (lyophilized powder) [Petrovaa 1975]; venom [Trummal 2014]
Post-translational modification in Macrovipera lebetina: proteolytic modification (the enzyme is synthesized as a 828-amino acid single-chain protein but subsequently cleaved to form a two-chain protein held together with disulfide bonds) [Trummal 2014]
Subunits in Macrovipera lebetina: the enzyme is synthesized as a 828-amino acid single-chain protein but subsequently cleaved to form a two-chain protein held together with disulfide bonds, nevertheless the enzyme behaves like a heterodimeric protein with 60000 kDa subunits, molecular modelling. The enzyme contains four domains including two somatomedin-B domains, a PDE/nucleotide pyrophosphatase domain, and a nonspecific endonuclease domain [Trummal 2014]
Molecular weight in Macrovipera lebetina: 60000 Da (reduced enzyme) [Trummal 2014]; 93860 Da (sequence calculation) [Trummal 2014]; 120000 Da (non-reduced enzyme) [Trummal 2014]
pH optimum in Macrovipera lebetina: 8.5-9 [Trummal 2014]
Temperature optimum in Macrovipera lebetina: 60 °C [Trummal 2014]
pI in Macrovipera lebetina: 6.87 (sequence calculation) [Trummal 2014]
Cloning in Macrovipera lebetina: DNA and amino acid sequence determination and analysis, phylogenetic tree [Trummal 2014]
Purification in Macrovipera lebetina: native extracellular enzyme from venom 3.2fold by gel filtration, and two different steps of anion exchange chromatography [Trummal 2014]
Names used in Macrovipera lebetina: VLPDE [Trummal 2014]

Protein in Bothrops alternatus: studied in [Valerio 2002]; overview of occurrence of phosphodiesterase in venom [Aird 2005]
Substrates and products in Bothrops alternatus: bis(p-nitrophenyl)-phosphate + H2O -> ? [Valerio 2002]
Metals and ions in Bothrops alternatus: Co2+ (10 mM, 170% of activity) [Valerio 2002]
Inhibitors (-) in Bothrops alternatus: 2-mercaptoethanol (10 mM, 20% of inhibition) [Valerio 2002]; CuSO4 (10 mM, 90% of inhibition) [Valerio 2002]; EDTA (10 mM, 90% of inhibition) [Valerio 2002]; MgSO4 (100 mM, 40% of inhibition) [Valerio 2002]; MnCl2 (10 mM, 50% of inhibition) [Valerio 2002]
KM in Bothrops alternatus: 2.69 mM for bis(p-nitrophenyl)-phosphate (37°C, pH 8.9) [Valerio 2002]
Specific activity in Bothrops alternatus: 0.013 µmol/min/mg (per mg of venom) [Aird 2005]
Subunits in Bothrops alternatus: monomer (1 * 105000, SDS-PAGE) [Valerio 2002]
Molecular weight in Bothrops alternatus: 105000 Da (PAGE) [Valerio 2002]
pH optimum in Bothrops alternatus: 7.5-9.5 [Valerio 2002]
Temperature optimum in Bothrops alternatus: 60 °C [Valerio 2002]
Thermal stability in Bothrops alternatus: 70 °C (1 min, complete loss of activity) [Valerio 2002]
Stability in Bothrops alternatus: repeated freeze-thaw cycles lead to loss of enzyme activity [Valerio 2002]
Storage in Bothrops alternatus: 25°C, 0.1 M NaOH-glycine, pH 8.9, 72 h, stable [Valerio 2002]; 37°C, 0.1 M NaOH-glycine, pH 8.9, 72 h, stable [Valerio 2002]; 4°C, 0.1 M NaOH-glycine, pH 8.9, 72 h, stable [Valerio 2002]

Protein in Vipera aspis: studied in [Ballario 1977]; overview of occurrence of phosphodiesterase in venom [Aird 2005]
Substrates and products in Vipera aspis: p-nitrophenylthymidine-5'-phosphate + H2O -> 5'-TMP + p-nitrophenol [Ballario 1977]
Metals and ions in Vipera aspis: Ca2+ (no effect) [Ballario 1977]; Mg2+ (Mg2+-dependent) [Ballario 1977]
KM in Vipera aspis: 0.03 mM for thymidine 5'-p-nitrophenyl phosphate [Ballario 1977]
Specific activity in Vipera aspis: 11.2 µmol/min/mg [Ballario 1977]; 0.005 µmol/min/mg (per mg of venom) [Aird 2005]
Source tissue in Vipera aspis: venom (lyophilized powder) [Ballario 1977]
Subunits in Vipera aspis: ? * 150000, SDS-PAGE [Ballario 1977]
Molecular weight in Vipera aspis: 150000 Da (? * 150000, SDS-PAGE) [Ballario 1977]
Storage in Vipera aspis: -20°C, 30% glycerol [Ballario 1977]

Protein in Crotalus durissus terrificus: studied in [Garcia-Diaz 1993, Vergeles 1995]
Substrates and products in Crotalus durissus terrificus: adenosine 5'-monophosphate-O-ethyl ester + H2O => adenosine 5'-monophosphate + ethanol [Garcia-Diaz 1993]; adenosine 5'-triphosphate + 2,2-dichloroethanol => adenosine 5'-monophosphate-O-2,2-dichloroethyl ester + H2O + diphosphate [Garcia-Diaz 1993]; adenosine 5'-triphosphate + 2-chloroethanol => adenosine 5'-monophosphate-O-2-chloroethyl ester + H2O + diphosphate [Garcia-Diaz 1993]; adenosine 5'-triphosphate + ethylene glycol => adenosine 5'-monophosphate-O-ethylene glycolyl ester + H2O + diphosphate [Garcia-Diaz 1993]; adenosine 5'-triphosphate + glycerol => adenosine 5'-monophosphate-O-glyceryl ester + H2O + diphosphate [Garcia-Diaz 1993]; adenosine 5'-triphosphate + methanol => adenosine 5'-monophosphate-O-methyl ester + H2O + diphosphate [Garcia-Diaz 1993]; adenosine 5'-triphosphate + propanol => adenosine 5'-monophosphate-O-propyl ester + H2O + diphosphate [Garcia-Diaz 1993]; alcohol competes with water in esterification, so that adenosine 5'monophosphate can also be a product [Garcia-Diaz 1993, Vergeles 1995]; adenosine 5'-triphosphate + glycerol-2-phosphate => adenosine 5'-monophosphate-O-glyceryl-2-phosphate ester + H2O + diphosphate [Vergeles 1995]; adenosine 5'-triphosphate + glycerol-3-phosphate => adenosine 5'-monophosphate-O-glyceryl-3-phosphate ester + H2O + diphosphate [Vergeles 1995]
Source tissue in Crotalus durissus terrificus: venom [Garcia-Diaz 1993, Vergeles 1995]

Protein in Daboia siamensis: Russell's viper [Tin-Win; Aye-Kyaw; Sanda; San-Aye; Win-Aung; Khin-Pa-Pa-Kyaw; Aung-Myat-Kyaw 1998, Petrovaa 1975, Laskowski 1966]
Substrates and products in Daboia siamensis: bis-p-nitrophenyl phosphate + H2O -> ? [Tin-Win; Aye-Kyaw; Sanda; San-Aye; Win-Aung; Khin-Pa-Pa-Kyaw; Aung-Myat-Kyaw 1998, Laskowski 1966]; p-nitrophenylthymidine-5'-phosphate + H2O -> 5'-TMP + p-nitrophenol [Tin-Win; Aye-Kyaw; Sanda; San-Aye; Win-Aung; Khin-Pa-Pa-Kyaw; Aung-Myat-Kyaw 1998]; polynucleotide + H2O -> 5'-nucleotides (tRNA) [Petrovaa 1975]; p-nitrophenylthymidine-5'-phosphate + H2O -> 5'-TMP + p-nitrophenol (requirement of 3'-hydroxyl group) [Laskowski 1966]
Inhibitors (-) in Daboia siamensis: dimerized thymine [Laskowski 1966]
KM in Daboia siamensis: 1.8 mM for bis-p-nitrophenyl phosphate [Tin-Win; Aye-Kyaw; Sanda; San-Aye; Win-Aung; Khin-Pa-Pa-Kyaw; Aung-Myat-Kyaw 1998]
Source tissue in Daboia siamensis: venom (lyophilized powder) [Tin-Win; Aye-Kyaw; Sanda; San-Aye; Win-Aung; Khin-Pa-Pa-Kyaw; Aung-Myat-Kyaw 1998, Petrovaa 1975, Laskowski 1966]
Subunits in Daboia siamensis: monomer (1 * 115000, SDS-PAGE) [Tin-Win; Aye-Kyaw; Sanda; San-Aye; Win-Aung; Khin-Pa-Pa-Kyaw; Aung-Myat-Kyaw 1998]
Molecular weight in Daboia siamensis: 115000 Da (non-denaturing PAGE) [Tin-Win; Aye-Kyaw; Sanda; San-Aye; Win-Aung; Khin-Pa-Pa-Kyaw; Aung-Myat-Kyaw 1998]; 150000 Da (gel filtration) [Tin-Win; Aye-Kyaw; Sanda; San-Aye; Win-Aung; Khin-Pa-Pa-Kyaw; Aung-Myat-Kyaw 1998]

Protein in Deinagkistrodon acutus: Hyappoda [Laskowski 1966]; overview of occurrence of phosphodiesterase in venom [Aird 2005]
Substrates and products in Deinagkistrodon acutus: bis-p-nitrophenyl phosphate + H2O -> ? [Laskowski 1966]; p-nitrophenylthymidine-5'-phosphate + H2O -> 5'-TMP + p-nitrophenol (requirement of 3'-hydroxyl group) [Laskowski 1966]
Inhibitors (-) in Deinagkistrodon acutus: dimerized thymine [Laskowski 1966]
Specific activity in Deinagkistrodon acutus: 0.016 µmol/min/mg (per mg of venom) [Aird 2005]
Source tissue in Deinagkistrodon acutus: venom (lyophilized powder) [Laskowski 1966]

Protein in Naja atra: Formosan cobra [Laskowski 1966]; overview of occurrence of phosphodiesterase in venom [Aird 2005]
Substrates and products in Naja atra: bis-p-nitrophenyl phosphate + H2O -> ? [Laskowski 1966]; p-nitrophenylthymidine-5'-phosphate + H2O -> 5'-TMP + p-nitrophenol (requirement of 3'-hydroxyl group) [Laskowski 1966]
Inhibitors (-) in Naja atra: dimerized thymine [Laskowski 1966]
Specific activity in Naja atra: 0.071 µmol/min/mg (per mg of venom) [Aird 2005]
Source tissue in Naja atra: venom (lyophilized powder) [Laskowski 1966]

Protein in Protobothrops flavoviridis: Habu [Kini 1984]
Inhibitors (-) in Protobothrops flavoviridis: EDTA [Kini 1984]
Source tissue in Protobothrops flavoviridis: venom (lyophilized powder) [Kini 1984]
Post-translational modification in Protobothrops flavoviridis: glycoprotein [Kini 1984]
Storage in Protobothrops flavoviridis: lyophilized [Kini 1984]
Purification in Protobothrops flavoviridis: 4 isoenzymes [Kini 1984]

Protein in Crotalus terrificus terrificus: studied in [Philipps 1975, Bugers 1979]
Substrates and products in Crotalus terrificus terrificus: adenosine 5'-O-phosphorothioate-O-p-nitrophenyl ester + H2O -> adenosine-5'-O-phosphorothioate + p-nitrophenol [Bugers 1979]
Metals and ions in Crotalus terrificus terrificus: Mg2+ (Mg2+-dependent) [Philipps 1975]
Source tissue in Crotalus terrificus terrificus: venom (lyophilized powder) [Philipps 1975, Bugers 1979]
pH stability in Crotalus terrificus terrificus: 9.8 (stable above) [Philipps 1975]

Protein in Bungarus multicinctus: banded krait [Laskowski 1966]
Substrates and products in Bungarus multicinctus: bis-p-nitrophenyl phosphate + H2O -> ? [Laskowski 1966]; p-nitrophenylthymidine-5'-phosphate + H2O -> 5'-TMP + p-nitrophenol (requirement of 3'-hydroxyl group) [Laskowski 1966]
Inhibitors (-) in Bungarus multicinctus: dimerized thymine [Laskowski 1966]
Source tissue in Bungarus multicinctus: venom (lyophilized powder) [Laskowski 1966]

Protein in Hemachatus haemachatus: studied in [Laskowski 1966]
Substrates and products in Hemachatus haemachatus: bis-p-nitrophenyl phosphate + H2O -> ? [Laskowski 1966]; p-nitrophenylthymidine-5'-phosphate + H2O -> 5'-TMP + p-nitrophenol (requirement of 3'-hydroxyl group) [Laskowski 1966]
Inhibitors (-) in Hemachatus haemachatus: dimerized thymine [Laskowski 1966]
Source tissue in Hemachatus haemachatus: venom (lyophilized powder) [Laskowski 1966]

Protein in Protobothrops mucrosquamatus: Formosan habu [Laskowski 1966]
Substrates and products in Protobothrops mucrosquamatus: bis-p-nitrophenyl phosphate + H2O -> ? [Laskowski 1966]; p-nitrophenylthymidine-5'-phosphate + H2O -> 5'-TMP + p-nitrophenol (requirement of 3'-hydroxyl group) [Laskowski 1966]
Inhibitors (-) in Protobothrops mucrosquamatus: dimerized thymine [Laskowski 1966]
Source tissue in Protobothrops mucrosquamatus: venom (lyophilized powder) [Laskowski 1966]

Protein in Trimeresurus gramineus: green habu [Laskowski 1966]
Substrates and products in Trimeresurus gramineus: bis-p-nitrophenyl phosphate + H2O -> ? [Laskowski 1966]; p-nitrophenylthymidine-5'-phosphate + H2O -> 5'-TMP + p-nitrophenol (requirement of 3'-hydroxyl group) [Laskowski 1966]
Inhibitors (-) in Trimeresurus gramineus: dimerized thymine [Laskowski 1966]
Source tissue in Trimeresurus gramineus: venom (lyophilized powder) [Laskowski 1966]

Protein in snake: commercial preparation, Sigma P 4631 [Fatima 2002]
Inhibitors (-) in snake: cysteine (50% inhibition at 0.748 mM) [Fatima 2002]; EDTA (50% inhibition at 0.274 mM) [Fatima 2002]; quinovic acid (50% inhibition at 0.166 mM) [Fatima 2002]; quinovic acid 3-O-(beta-D-glucopyranoside) (50% inhibition at 0.374 mM) [Fatima 2002]

Protein in Crotalus cerastes: overview of occurrence of phosphodiesterase in venom [Aird 2005]
Specific activity in Crotalus cerastes: 0.005 µmol/min/mg (per mg of venom) [Aird 2005]; 0.015 µmol/min/mg (per mg of venom) [Aird 2005]

Protein in Agkistrodon bilineatus: overview of occurrence of phosphodiesterase in venom [Aird 2005]
Specific activity in Agkistrodon bilineatus: 0.02 µmol/min/mg (per mg of venom) [Aird 2005]

Protein in Agkistrodon piscivorus / Crotalus oreganus helleri: overview of occurrence of phosphodiesterase in venom [Aird 2005]
Specific activity in Agkistrodon piscivorus / Crotalus oreganus helleri: 0.013 µmol/min/mg (per mg of venom) [Aird 2005]

Protein in Atropoides nummifer: overview of occurrence of phosphodiesterase in venom [Aird 2005]
Specific activity in Atropoides nummifer: 0.004 µmol/min/mg (per mg of venom) [Aird 2005]

Protein in Bitis arietans / Bungarus fasciatus / Hypnale hypnale / Vipera berus: overview of occurrence of phosphodiesterase in venom [Aird 2005]
Specific activity in Bitis arietans / Bungarus fasciatus / Hypnale hypnale / Vipera berus: 0.006 µmol/min/mg (per mg of venom) [Aird 2005]

Protein in Bitis gabonica: overview of occurrence of phosphodiesterase in venom [Aird 2005]
Specific activity in Bitis gabonica: 0.012 µmol/min/mg (per mg of venom) [Aird 2005]

Protein in Bitis nasicornis / Bothrops jararaca / Causus rhombeatus: overview of occurrence of phosphodiesterase in venom [Aird 2005]
Specific activity in Bitis nasicornis / Bothrops jararaca / Causus rhombeatus: 0.019 µmol/min/mg (per mg of venom) [Aird 2005]

Protein in Bothriechis schlegelii: overview of occurrence of phosphodiesterase in venom [Aird 2005]
Specific activity in Bothriechis schlegelii: 0.048 µmol/min/mg (per mg of venom) [Aird 2005]

Protein in Bothrops asper / Bothrops moojeni: overview of occurrence of phosphodiesterase in venom [Aird 2005]
Specific activity in Bothrops asper / Bothrops moojeni: 0.033 µmol/min/mg (per mg of venom) [Aird 2005]

Protein in Bothrops bilineatus: overview of occurrence of phosphodiesterase in venom [Aird 2005]
Specific activity in Bothrops bilineatus: 0.051 µmol/min/mg (per mg of venom) [Aird 2005]

Protein in Bothrops cotiara / Pseudocerastes persicus: overview of occurrence of phosphodiesterase in venom [Aird 2005]
Specific activity in Bothrops cotiara / Pseudocerastes persicus: 0.01 µmol/min/mg (per mg of venom) [Aird 2005]

Protein in Bothrops jararacussu / Crotalus cerberus: overview of occurrence of phosphodiesterase in venom [Aird 2005]
Specific activity in Bothrops jararacussu / Crotalus cerberus: 0.017 µmol/min/mg (per mg of venom) [Aird 2005]

Protein in Bothrops neuwiedi / Calloselasma rhodostoma: overview of occurrence of phosphodiesterase in venom [Aird 2005]
Specific activity in Bothrops neuwiedi / Calloselasma rhodostoma: 0.018 µmol/min/mg (per mg of venom) [Aird 2005]

Protein in Bothrops pradoi: overview of occurrence of phosphodiesterase in venom [Aird 2005]
Specific activity in Bothrops pradoi: 0.043 µmol/min/mg (per mg of venom) [Aird 2005]

Protein in Cerastes vipera: overview of occurrence of phosphodiesterase in venom [Aird 2005]
Specific activity in Cerastes vipera: 0.005 µmol/min/mg (per mg of venom) [Aird 2005]

Protein in Crotalus basiliscus: overview of occurrence of phosphodiesterase in venom [Aird 2005]
Specific activity in Crotalus basiliscus: 0.049 µmol/min/mg (per mg of venom) [Aird 2005]

Protein in Crotalus durissus: overview of occurrence of phosphodiesterase in venom [Aird 2005]
Specific activity in Crotalus durissus: 0.037 µmol/min/mg (per mg of venom) [Aird 2005]

Protein in Crotalus horridus / Crotalus ruber: overview of occurrence of phosphodiesterase in venom [Aird 2005]
Specific activity in Crotalus horridus / Crotalus ruber: 0.031 µmol/min/mg (per mg of venom) [Aird 2005]

Protein in Crotalus molossus: overview of occurrence of phosphodiesterase in venom [Aird 2005]
Specific activity in Crotalus molossus: 0.026 µmol/min/mg (per mg of venom) [Aird 2005]

Protein in Crotalus oreganus concolor / Crotalus oreganus lutosus / Naja mossambica: overview of occurrence of phosphodiesterase in venom [Aird 2005]
Specific activity in Crotalus oreganus concolor / Crotalus oreganus lutosus / Naja mossambica: 0.05 µmol/min/mg (per mg of venom) [Aird 2005]

Protein in Crotalus oreganus oreganus: overview of occurrence of phosphodiesterase in venom [Aird 2005]
Specific activity in Crotalus oreganus oreganus: 0.024 µmol/min/mg (per mg of venom) [Aird 2005]

Protein in Crotalus scutulatus: overview of occurrence of phosphodiesterase in venom [Aird 2005]
Specific activity in Crotalus scutulatus: 0.027 µmol/min/mg (per mg of venom) [Aird 2005]

Protein in Crotalus viridis viridis / Naja nigricollis: overview of occurrence of phosphodiesterase in venom [Aird 2005]
Specific activity in Crotalus viridis viridis / Naja nigricollis: 0.052 µmol/min/mg (per mg of venom) [Aird 2005]

Protein in Daboia palaestinae / Eristicophis macmahoni / Montivipera xanthina: overview of occurrence of phosphodiesterase in venom [Aird 2005]
Specific activity in Daboia palaestinae / Eristicophis macmahoni / Montivipera xanthina: 0.009 µmol/min/mg (per mg of venom) [Aird 2005]

Protein in Daboia russelii: overview of occurrence of phosphodiesterase in venom [Aird 2005]
Specific activity in Daboia russelii: 0.045 µmol/min/mg (per mg of venom) [Aird 2005]

Protein in Echis carinatus / Ophiophagus hannah / Porthidium nasutum: overview of occurrence of phosphodiesterase in venom [Aird 2005]
Specific activity in Echis carinatus / Ophiophagus hannah / Porthidium nasutum: 0.014 µmol/min/mg (per mg of venom) [Aird 2005]

Protein in Gloydius blomhoffii: overview of occurrence of phosphodiesterase in venom [Aird 2005]
Specific activity in Gloydius blomhoffii: 0.015 µmol/min/mg (per mg of venom) [Aird 2005]

Protein in Gloydius halys ussuriensis: overview of occurrence of phosphodiesterase in venom [Aird 2005]
Specific activity in Gloydius halys ussuriensis: 0.016 µmol/min/mg (per mg of venom) [Aird 2005]

Protein in Naja haje: overview of occurrence of phosphodiesterase in venom [Aird 2005]
Specific activity in Naja haje: 0.11 µmol/min/mg (per mg of venom) [Aird 2005]

Protein in Naja kaouthia: overview of occurrence of phosphodiesterase in venom [Aird 2005]
Specific activity in Naja kaouthia: 0.075 µmol/min/mg (per mg of venom) [Aird 2005]

Protein in Naja melanoleuca: overview of occurrence of phosphodiesterase in venom [Aird 2005]
Specific activity in Naja melanoleuca: 0.079 µmol/min/mg (per mg of venom) [Aird 2005]

Protein in Naja naja: overview of occurrence of phosphodiesterase in venom [Aird 2005]
Specific activity in Naja naja: 0.078 µmol/min/mg (per mg of venom) [Aird 2005]

Protein in Naja nivea: overview of occurrence of phosphodiesterase in venom [Aird 2005]
Specific activity in Naja nivea: 0.093 µmol/min/mg (per mg of venom) [Aird 2005]

Protein in Naja oxiana: overview of occurrence of phosphodiesterase in venom [Aird 2005]
Specific activity in Naja oxiana: 0.087 µmol/min/mg (per mg of venom) [Aird 2005]

Protein in Naja pallida: overview of occurrence of phosphodiesterase in venom [Aird 2005]
Specific activity in Naja pallida: 0.039 µmol/min/mg (per mg of venom) [Aird 2005]

Protein in Naja sputatrix: overview of occurrence of phosphodiesterase in venom [Aird 2005]
Specific activity in Naja sputatrix: 0.062 µmol/min/mg (per mg of venom) [Aird 2005]

Protein in Porthidium lansbergii / Vipera ammodytes: overview of occurrence of phosphodiesterase in venom [Aird 2005]
Specific activity in Porthidium lansbergii / Vipera ammodytes: 0.008 µmol/min/mg (per mg of venom) [Aird 2005]

Protein in Sistrurus miliarius barbouri / Vipera latastei: overview of occurrence of phosphodiesterase in venom [Aird 2005]
Specific activity in Sistrurus miliarius barbouri / Vipera latastei: 0.007 µmol/min/mg (per mg of venom) [Aird 2005]

Protein in Sistrurus tergeminus: overview of occurrence of phosphodiesterase in venom [Aird 2005]
Specific activity in Sistrurus tergeminus: 0.067 µmol/min/mg (per mg of venom) [Aird 2005]

Protein in Protobothrops flavoviridis Habu: Habu [Kini 1984]

References:
[Kini 1984] Kini, R.M.; Gowda, T.V. Rapid method for separation and purification of four isoenzymes of phosphodiesterase from Trimeresurus flavoviridis (Habu snake) venom (1984), J. Chromatogr., 291, 299-305.
[Tin-Win; Aye-Kyaw; Sanda; San-Aye; Win-Aung; Khin-Pa-Pa-Kyaw; Aung-Myat-Kyaw 1998] Tin-Win; Aye-Kyaw; Sanda; San-Aye; Win-Aung; Khin-Pa-Pa-Kyaw; Aung-Myat-Kyaw Purification, characterization and biological properties of phosphodiesterase from Russel's viper (Vipera russelli) venom (1998), The Snake, 28, 83-89.
[Oka 1978] Oka, J.; Ueda, K.; Hayaishi, O. Snake venom phosphodiesterase: simple purification with Blue Sepharose and its application to poly(ADP-ribose) study (1978), Biochem. Biophys. Res. Commun., 80, 841-848.
[Ballario 1977] Ballario, P.; Bergami, M.; Pedone, F. A simple method for the purification of phosphodiesterase from Vipera aspis venom (1977), Anal. Biochem., 80, 646-651.
[Philipps 1976] Philipps, G.R. Purification and characterization of phosphodiesterase I from Bothrops atrox (1976), Biochim. Biophys. Acta, 432, 237-244.
[Philipps 1975] Philipps, G.R. Purification and characterization of phosphodiesterase from Crotalus venom (1975), Hoppe-Seyler's Z. Physiol. Chem., 356, 1085-1096.
[Eckstein 1974] Eckstein, F.; Frischauf, A.M. Affinity chromatography of phosphodiesterase from snake venom (1974), Methods Enzymol., 34, 605-610.
[Petrovaa 1975] Petrovaa, M.; Philippsen, P.; Zachau, H.G. Partial degradation of transfer RNAs by different preparations of snake venom exonuclease (1975), Biochim. Biophys. Acta, 395, 455-467.
[Frischauf 1973] Frischauf, A.M.; Eckstein, F. Purification of a phosphodiesterase from Bothrops atrox venom by affinity chromatography (1973), Eur. J. Biochem., 32, 479-485.
[Garcia-Diaz 1993] Garcia-Diaz, M.; Avalos, M.; Cameselle, J.C. Alcohol esterification reactions and mechanisms of snake venom 5'-nucleotide phosphdiesterase (1993), Eur. J. Biochem., 213, 1139-1148.
[Laskowski 1966] Laskowski, M.Sr.in Exonuclease (phosphodiesterase) and other nucleolytic enzymes from venom (1966), Procedures in Nucleic Acid Research (Cantoni, G. L. ; Davies, D. R. , eds. ), , 154-184.
[Vergeles 1995] Vergeles, J.M.; Garcia-Diaz, M.; Cemeselle, J.C. High efficiency of glycerol 2-phosphate and sn-glycerol 3-phosphate as nucleotidyl acceptors in snake venom phophodiesterase esterifications. Formation of primary and secondary AMP-O-glyceryl and AMP-O-glycerophosphoryl esters and evidence for an acceptor-binding enzyme site (1995), Eur. J. Biochem., 223, 442-447.
[Bugers 1979] Bugers, P.M.; Eckstein, F. Hunneman, D.H.: Stereochemistry of hydrolysis by snake venom phosphodiesterase (1979), J. Biol. Chem., 254, 7476-7478.
[Valerio 2002] Valerio, A.A.; Corradini, A.C.; Panunto, P.C.; Mello, S.M.; Hyslop, S. Purification and characterization of a phosphodiesterase from Bothrops alternatus snake venom (2002), J. Protein Chem., 21, 495-503.
[Fatima 2002] Fatima, N.; Tapondjou, L.A.; Lontsi, D.; Sondengam, B.L.; Atta Ur, R.; Choudhary, M.I. Quinovic acid glycosides from Mitragyna stipulosa--first examples of natural inhibitors of snake venom phosphodiesterase I (2002), Nat. Prod. Lett., 16, 389-393.
[Choudhary 2004] Choudhary, M.I.; Fatima, N.; Abbasi, M.A.; Jalil, S.; Ahmad, V.U.; Atta ur, R. Phenolic glyscosides, a new class of human recombinant nucleotide pyrophosphatase phosphodiesterase-1 inhibitors (2004), Bioorg. Med. Chem., 12, 5793-5798.
[Aird 2005] Aird, S.D. Taxonomic distribution and quantitative analysis of free purine and pyrimidine nucleosides in snake venoms (2005), Comp. Biochem. Physiol. B, 140, 109-126.
[Zhao 2012] Zhao, C.; Yin, R.; Yin, J.; Zhang, D.; Wang, H. Capillary monolithic bioreactor of immobilized snake venom phosphodiesterase for mass spectrometry based oligodeoxynucleotide sequencing (2012), Anal. Chem., 84, 1157-1164.
[Trummal 2014] Trummal, K.; Aaspollu, A.; Tonismaegi, K.; Samel, M.; Subbi, J.; Siigur, J.; Siigur, E. Phosphodiesterase from Vipera lebetina venom - structure and characterization (2014), Biochimie, 106, 48-55.